# CA12 homodimer

Organism: Homo sapiens
Source: CORUM
Cell line: in vitro
Purification: molecular sieving; x-ray crystallography
Reference: PMID 11493685

Carbonic anhydrases (CAs) constitute a ubiquitous class of enzymes that has evolved to catalyze the reversible hydration of carbon dioxide to form bicarbonate ion and a proton.

Subunits (1):
- CA12 (carbonic anhydrase 12): Carbonic anhydrase 12; 2 copies

Synonyms: Carbonic anhydrase 12 complex
Functions: plasma membrane; one-carbon metabolic process
Disease: High expression of carbonic anhydrase 12 (CA12) is associated with good prognosis in breast cancer (PMID: 30784287).
Drugs: It was shown, that acetazolamide and dichlorphenamide inhibit the complex activity of carbonic anhydrase 12 (PMID: 18336310).
